Organism: Homo sapiens
Assembly: Heterotetramer

Components:
CLCN7 (H(+)/Cl(-) exchange transporter 7, UniProt P51798), 2 copies
OSTM1 (Osteopetrosis-associated transmembrane protein 1, UniProt Q86WC4), 2 copies

Disease: Autosomal recessive malignant osteopetrosis (Osteopetrosis, autosomal recessive 4, OPTB4) [MONDO:0019026]: A rare genetic disease characterized by abnormally dense bone, due to defective resorption of immature bone. Osteopetrosis occurs in two forms: a severe autosomal recessive form occurring in utero, infancy, or childhood, and a benign autosomal dominant form occurring in adolescence or adulthood. Recessive osteopetrosis commonly manifests in early infancy with macrocephaly, feeding difficulties, evolving blindness and deafness, bone marrow failure, severe anemia, and hepatosplenomegaly. Deafness and blindness are generally thought to represent effects of pressure on nerves.; Albers-Schönberg osteopetrosis (Osteopetrosis, autosomal dominant 2, OPTA2) [MONDO:0008156]: a rare genetic disease characterized by abnormally dense bone, due to defective resorption of immature bone. Osteopetrosis occurs in two forms: a severe autosomal recessive form occurring in utero, infancy, or childhood, and a benign autosomal dominant form occurring in adolescence or adulthood. OPTA2 is the most common form of osteopetrosis, occurring in adolescence or adulthood. It is characterized by sclerosis, predominantly involving the spine, the pelvis and the skull base.; Infantile osteopetrosis with neuroaxonal dysplasia (Osteopetrosis, autosomal recessive 5, OPTB5) [MONDO:0010866]: A rare genetic disease characterized by abnormally dense bone, due to defective resorption of immature bone. Osteopetrosis occurs in two forms: a severe autosomal recessive form occurring in utero, infancy, or childhood, and a benign autosomal dominant form occurring in adolescence or adulthood. Recessive osteopetrosis commonly manifests in early infancy with macrocephaly, feeding difficulties, evolving blindness and deafness, bone marrow failure, severe anemia, and hepatosplenomegaly. Deafness and blindness are generally thought to represent effects of pressure on nerves. OPTB5 patients manifest primary central nervous system involvement in addition to the classical stigmata of severe bone sclerosis, growth failure, anemia, thrombocytopenia and visual impairment with optic atrophy.
Rhea reactions: RHEA:29567
Reactome: R-HSA-2730964
PDB structures: 8HVT, 7bxu
EMDB maps: EMD-35048, EMD-30238
Evidence: physical interaction evidence used in manual assertion (ECO:0000353); intact:EBI-26451341
References: PMID 32851177, PMID 21527911

Complex: CLCN7-OSTM1 chloride channel complex
Complex Portal accession: CPX-6321
Also called: CLC-7/OSTM1 complex

Electrogenic chloride ion/proton antiporter that translocates chloride ions across cell membranes to maintain the membrane potential, regulate trans-epithelial chloride transport, and control intravesicular pH. Displays slow voltage-dependent activation and deactivation in comparison to other chloride channels, resulting in strongly outwardly rectifying currents. Mainly present in lysosomes and osteoclast ruffled membranes.

Properties: CLCN7 dimerizes with each monomer consisting of 24 alpha helices and 5 beta strands. The highly glycosylated OSTM1 dimer surrounds the intravesicular domain and transmembrane domain of CLCN7 with rhombus-shaped intravesicular domain of OSTM1 positioned directly above CLCN7, appearing like a lid.

Gene Ontology: lysosomal membrane (GO:0005765); chloride channel complex (GO:0034707); transepithelial chloride transport (GO:0030321); chloride:proton antiporter activity (GO:0062158)